Organism: Bos grunniens (Wild yak) (Bos mutus grunniens)

Sub-pathway: (S)-lactate from pyruvate
Step 1 of 1: L-lactate dehydrogenase A chain, gene LDHA, UniProt A0A1F3, EC 1.1.1.27, 1.1.1.-
  (S)-lactate + NAD(+) <=> pyruvate + NADH + H(+) [RHEA:23444]
  2-oxoglutarate + NADH + H(+) => (S)-2-hydroxyglutarate + NAD(+) [RHEA:57172]
  Location: Cytoplasm
  Evidence for the pathway: by similarity

Pathway: pyruvate fermentation to lactate (fermentation) in Bos grunniens (Wild yak) (Bos mutus grunniens).
